# conserved hypothetical protein (PA2348)

Organism: Pseudomonas aeruginosa PAO1
Location: Cytoplasmic
General function: oxidation-reduction process
Specific function: oxidoreductase activity, acting on paired donors, with incorporation or reduction of molecular oxygen, monooxygenase activity